Pathway figure: tiRNAs: Insights into Their Biogenesis, Functions, and Future Applications in Livestock Research
Paper: tiRNAs: Insights into Their Biogenesis, Functions, and Future Applications in Livestock Research. Fabio Sarais, et al. Noncoding RNA. 2022 Jun;8(3):37. PMC9231384, F5
Automatic matches of the figure's words to Homo sapiens gene names (unchecked): FZD3, CTNNB1, CCND1, APC
Automatic matches of the figure's words to Mus musculus gene names (unchecked): Fzd3, Ctnnb1, Myc, Ccnd1, Apc

Caption: 5′-tiRNAVal downregulates the Wnt/β-catenin signalling pathway by targeting FZD3 gene expression.
